MNXR94878: 3-hydroxyacyl-[acyl-carrier-protein] dehydratase (n-C12:1)

Reaction: (R)-3-hydroxy-cis-dodec-5-enoyl-[acyl-carrier protein] = Trans-3-cis-5-dodecenoyl-[acyl-carrier protein] + H2O
Not balanced or not checked.
EC numbers: 4.2.1.61 (Transferred entry: 4.2.1.59)

The same reaction in each source database:
- BiGG 3HAD121 (3-hydroxyacyl-[acyl-carrier-protein] dehydratase (n-C12:1)): H2O H2O + Trans-3-cis-5-dodecenoyl-[acyl-carrier protein] = (R)-3-hydroxy-cis-dodec-5-enoyl-[acyl-carrier protein]
- ModelSEED rxn07976 (3-hydroxyacyl-[acyl-carrier-protein] dehydratase (n-C12:1); 3HAD121): (R)-3-hydroxy-cis-dodec-5-enoyl-[acyl-carrier protein] = H2O + trans-3-cis-5-dodecenoyl-[acyl-carrier protein]
